EC 2.5.1.18: glutathione transferase (BRENDA) (part 24 of 27)

Protein in Chlamys islandica: gst (Q0P7I5) (a cold-adapted marine bivalve Iceandic scallop, mu-class enzyme) [Myrnes 2007]
Substrates and products in Chlamys islandica: glutathione + 1-chloro-2,4-dinitrobenzene -> chloride + 2,4-dinitrophenyl-glutathione [Myrnes 2007]
KM in Chlamys islandica: 0.3 mM for glutathione (pH 6.5, 24°C) [Myrnes 2007]; 0.4 mM for 1-chloro-2,4-dinitrobenzene (pH 6.5, 24°C) [Myrnes 2007]
Specific activity in Chlamys islandica: 300.6 µmol/min/mg (purified native enzyme) [Myrnes 2007]
Source tissue in Chlamys islandica: digestive gland (enzyme expression) [Myrnes 2007]
Subunits in Chlamys islandica: dimer (2 * 22000, SDS-PAGE) [Myrnes 2007]
Molecular weight in Chlamys islandica: 22000 Da (2 * 22000, SDS-PAGE) [Myrnes 2007]; 44000 Da (gel filtration) [Myrnes 2007]
pH optimum in Chlamys islandica: 6.5 [Myrnes 2007]
pH range in Chlamys islandica: 5-8 (no activity at pH 4.5, 10% of maximal activity at pH 5.0, 60% at pH 8.0) [Myrnes 2007]
Temperature optimum in Chlamys islandica: 24 °C (assay at) [Myrnes 2007]
Temperature range in Chlamys islandica: 55 °C (maximal activity at 0°C, 10% of maximal activity at 55%, inactive at 60°C) [Myrnes 2007]
Thermal stability in Chlamys islandica: 22 °C (10 min, loss of 20% of activity) [Myrnes 2007]; 60 °C (purified enzyme, rapid complete inactivation) [Myrnes 2007]
Cloning in Chlamys islandica: DNA and amino acid sequence determination and analysis, expression analysis [Myrnes 2007]
Purification in Chlamys islandica: native enzyme by glutathione affinity chromatography to homogeneity [Myrnes 2007]
Names used in Chlamys islandica: glutathione S-transferase [Myrnes 2007]; GST [Myrnes 2007]

Protein in Cydia pomonella: studied in [Yang 2015]
Substrates and products in Cydia pomonella: 1-chloro-2,4-dinitrobenzene + glutathione -> S-(2,4-dinitrophenyl)glutathione + HCl [Yang 2015]
Inhibitors (-) in Cydia pomonella: cantharidic acid [Yang 2015]; cantharidin [Yang 2015]; S-hexylglutathione [Yang 2015]
KM in Cydia pomonella: 0.27 mM for 1-chloro-2,4-dinitrobenzene (at pH 7.5 and 30°C) [Yang 2015]
kcat in Cydia pomonella: 610 s-1 for 1-chloro-2,4-dinitrobenzene (at pH 7.5 and 30°C) [Yang 2015]
kcat/KM in Cydia pomonella: 2283 mM-1 s-1 for 1-chloro-2,4-dinitrobenzene (at pH 7.5 and 30°C) [Yang 2015]
Subunits in Cydia pomonella: x * 24190, calculated from amino acid sequence [Yang 2015]
Molecular weight in Cydia pomonella: 24190 Da [Yang 2015]
pH optimum in Cydia pomonella: 7-7.5 (at 30°C) [Yang 2015]
pH range in Cydia pomonella: 6-8 (more than 50% activity between pH 6.0 and 8.0) [Yang 2015]
Temperature optimum in Cydia pomonella: 30 °C [Yang 2015]
Temperature range in Cydia pomonella: 20-40 °C (more than 50% activity between 20 and 40°C) [Yang 2015]
pI in Cydia pomonella: 6.8 (calculated from amino acid sequence) [Yang 2015]
Cloning in Cydia pomonella: expressed in Escherichia coli BL21(DE3) cells [Yang 2015]
Purification in Cydia pomonella: Ni2+-NTA agarose column chromatography [Yang 2015]
Names used in Cydia pomonella: glutathione S-transferase [Yang 2015]; GSTD1 [Yang 2015]

Protein in Synechocystis sp.: studied in [Pandey 2015]
Substrates and products in Synechocystis sp.: 1-chloro-2,4-dinitrobenzene + glutathione -> S-(2,4-dinitrophenyl)glutathione + HCl [Pandey 2015]; dichloroacetate + glutathione -> glyoxylate + HCl + ? [Pandey 2015]
KM in Synechocystis sp.: 0.14 mM for Dichloroacetate (at pH 7.5 and 30°C) [Pandey 2015]; 1.5 mM for glutathione (at pH 7.5 and 30°C) [Pandey 2015]
kcat in Synechocystis sp.: 15.48 s-1 for glutathione (at pH 7.5 and 30°C) [Pandey 2015]; 82.17 s-1 for Dichloroacetate (at pH 7.5 and 30°C) [Pandey 2015]
kcat/KM in Synechocystis sp.: 10.32 mM-1 s-1 for glutathione (at pH 7.5 and 30°C) [Pandey 2015]; 574.6 mM-1 s-1 for Dichloroacetate (at pH 7.5 and 30°C) [Pandey 2015]
Subunits in Synechocystis sp.: x * 30000, SDS-PAGE [Pandey 2015]
Molecular weight in Synechocystis sp.: 30000 Da (x * 30000, SDS-PAGE) [Pandey 2015]
pH optimum in Synechocystis sp.: 7.5 [Pandey 2015]
pH range in Synechocystis sp.: 6-8.5 (more than 40% activity between pH 6.0 and 8.5) [Pandey 2015]
Temperature optimum in Synechocystis sp.: 30 °C [Pandey 2015]
Temperature range in Synechocystis sp.: 25-50 °C (more than 60% activity between 25 and 50°C) [Pandey 2015]
Cloning in Synechocystis sp.: expressed in Escherichia coli M15 cells [Pandey 2015]
Purification in Synechocystis sp.: Ni-NTA agarose column chromatography, and gel filtration [Pandey 2015]
Names used in Synechocystis sp.: rho class glutathione S-transferase [Pandey 2015]; sll1545 [Pandey 2015]

Protein in Rhodotorula mucilaginosa: studied in [Shi 2020]
Substrates and products in Rhodotorula mucilaginosa: glutathione + 1-chloro-2,4-dinitrobenzene -> chloride + 2,4-dinitrophenyl-glutathione [Shi 2020]
Metals and ions in Rhodotorula mucilaginosa: the enzyme is almost unaffected by Hg2+ and Mn2+ [Shi 2020]
KM in Rhodotorula mucilaginosa: 0.35 mM for glutathione (at pH 7.0 and 37°C) [Shi 2020]; 0.4 mM for 1-chloro-2,4-dinitrobenzene (at pH 7.0 and 37°C) [Shi 2020]
Specific activity in Rhodotorula mucilaginosa: 10.5 µmol/min/mg (crude extract, at pH 7.0 and 25°C) [Shi 2020]; 60.2 µmol/min/mg (after 5.73fold purification, at pH 7.0 and 25°C) [Shi 2020]
Subunits in Rhodotorula mucilaginosa: x * 30400, calculated from amino acid sequence [Shi 2020]; x * 35100, recombinant enzyme, SDS-PAGE [Shi 2020]
pH optimum in Rhodotorula mucilaginosa: 7 [Shi 2020]
pH range in Rhodotorula mucilaginosa: 6-8 (the enzyme is highly active at pH 6.0-8.0) [Shi 2020]
Temperature optimum in Rhodotorula mucilaginosa: 35 °C [Shi 2020]
pI in Rhodotorula mucilaginosa: 5.4 (calculated from amino acid sequence) [Shi 2020]
pH stability in Rhodotorula mucilaginosa: 3-9 (the enzyme shows maximal stability at pH 3.0, while its activity is significantly reduced after 45 min at pH 9.0) [Shi 2020]
Thermal stability in Rhodotorula mucilaginosa: 25-55 °C (the enzyme is most stable at 25°C and 35°C for 45 min. Complete enzyme inactivation is observed after incubation at 55°C for 1 h) [Shi 2020]
Cloning in Rhodotorula mucilaginosa: expressed in Escherichia coli BL21(DE3) cells [Shi 2020]
Purification in Rhodotorula mucilaginosa: Ni-NTA column chromatography [Shi 2020]
Names used in Rhodotorula mucilaginosa: glutathione S-transferase [Shi 2020]; GST [Shi 2020]

Protein in Fasciola hepatica: P56598 [Torres-Rivera 2008a]; studied in [Duncan 2018]
Substrates and products in Fasciola hepatica: glutathione + 1-chloro-2,4-dinitrobenzene -> S-(2,4-dinitrophenyl)glutathione + HCl (best substrate) [Torres-Rivera 2008a]; glutathione + ethacrynic acid -> ? [Torres-Rivera 2008a, Duncan 2018]; glutathione + trans-2-nonenal -> ? [Torres-Rivera 2008a]; glutathione + trans-4-phenyl-3-buten-2-one -> ? [Torres-Rivera 2008a]; glutathione + trans-trans-2,4-decadienal -> ? [Torres-Rivera 2008a]; 1,2-epoxy-3-(4-nitrophenoxy) propane is no substrate [Torres-Rivera 2008a]; glutathione + 1-chloro-2,4-dinitrobenzene -> chloride + 2,4-dinitrophenyl-glutathione [Duncan 2018]
Localisation in Fasciola hepatica: cytosol [Torres-Rivera 2008a, Duncan 2018]
Subunits in Fasciola hepatica: dimer [Torres-Rivera 2008a]; x * 25000, SDS-PAGE [Duncan 2018]
Purification in Fasciola hepatica: glutathione-agarose affinity chromatography and carboxymethyl Sepharose column chromatography [Duncan 2018]
Names used in Fasciola hepatica: glutathione S-transferase [Torres-Rivera 2008a]; GST [Torres-Rivera 2008a]; GSTS1 [Duncan 2018]; Hematopoietic prostaglandin D synthase [Duncan 2018]; sigma class glutathione transferase [Duncan 2018]

Protein in Alitta succinea: A6MN06 [Rhee 2007]
Substrates and products in Alitta succinea: glutathione + 1-chloro-2,4-dinitrobenzene -> S-(2,4-dinitrophenyl)glutathione + HCl [Rhee 2007]
Metals and ions in Alitta succinea: Cu2+ (copper exposure (0.072 mg/l) causes an up-regulation of GST-T expression) [Rhee 2007]
Inhibitors (-) in Alitta succinea: Cibacron blue [Rhee 2007]; not inhibited by haematin and N-ethylmaleimade [Rhee 2007]
KM in Alitta succinea: 2.5 mM for 1-chloro-2,4-dinitrobenzene (at 25°C) [Rhee 2007]; 3.11 mM for glutathione (at 25°C) [Rhee 2007]
Specific activity in Alitta succinea: 6.082 µmol/min/mg (recombinant enzyme, at 25°C) [Rhee 2007]
Molecular weight in Alitta succinea: 26660 Da (calculated from amino acid sequence) [Rhee 2007]; 30000 Da (His-tagged enzyme, SDS-PAGE) [Rhee 2007]
pH optimum in Alitta succinea: 9 [Rhee 2007]
Temperature optimum in Alitta succinea: 37 °C [Rhee 2007]
pI in Alitta succinea: 8.52 (theoretical value) [Rhee 2007]
Thermal stability in Alitta succinea: 50 °C (80-85% of the activity can be retained in temperature range from 0°C to 50°C) [Rhee 2007]
Cloning in Alitta succinea: expressed in Escherichia coli [Rhee 2007]
Purification in Alitta succinea: Ni+-NTA column chromatography [Rhee 2007]
Names used in Alitta succinea: GST-T [Rhee 2007]; theta class glutathione S-transferase [Rhee 2007]

Protein in Raphanus sativus: studied in [Gao 2020]
Substrates and products in Raphanus sativus: glutathione + 1-chloro-2,4-dinitrobenzene -> chloride + 2,4-dinitrophenyl-glutathione [Gao 2020]
Expression in Raphanus sativus: down-regulated (the expression of isoform GSTU12 is downregulated in response to heavy metal stresses with Cd2+, Cr2+ and Pb2+) [Gao 2020]; up-regulated (the expression of isoforms GSTU3, GSTU24-1, GSTU19, GSTU13-1 and GSTT1-1 are upregulated in response to heavy metal stresses with Cd2+, Cr2+ and Pb2+) [Gao 2020]
Source tissue in Raphanus sativus: cambium [Gao 2020]; leaf [Gao 2020]; root tip [Gao 2020]; xylem [Gao 2020]
Names used in Raphanus sativus: glutathione S-transferase [Gao 2020]; GST [Gao 2020]; GSTF12-1 (isoform) [Gao 2020]; GSTF12-2 (isoform) [Gao 2020]; GSTT1-1 (isoform) [Gao 2020]; GSTU12 (isoform) [Gao 2020]; GSTU13-1 (isoform) [Gao 2020]; GSTU19 (isoform) [Gao 2020]; GSTU24-1 (isoform) [Gao 2020]; GSTU3 (isoform) [Gao 2020]

Protein in Pagrus major: gstR1 (Q50LH1) (enzyme form GSTR1) [Konishi 2005]
Substrates and products in Pagrus major: 1-chloro-2,4-dinitrobenzene + glutathione -> S-(2,4-dinitrophenyl)glutathione + HCl [Konishi 2005]; no activity with: cumene hydroperoxide, 1,2-dichloro-4-nitrobenzene, ethacrynic acid, 4-hydroxynonenal and p-nitrobenzyl chloride [Konishi 2005]
KM in Pagrus major: 0.33 mM for GSH (enzyme form GSTR1) [Konishi 2005]; 0.59 mM for 1-chloro-2,4-dinitrobenzene (enzyme form GSTR1) [Konishi 2005]
kcat in Pagrus major: 3.56 s-1 for 1-chloro-2,4-dinitrobenzene (enzyme form GSTR1) [Konishi 2005]
Source tissue in Pagrus major: hepatopancreas (enzyme form GSTR1) [Konishi 2005]
Subunits in Pagrus major: dimer (2 * 28000, enzyme form GSTR1, SDS-PAGE) [Konishi 2005]
Molecular weight in Pagrus major: 28000 Da (2 * 28000, enzyme form GSTR1, SDS-PAGE) [Konishi 2005]; 47900 Da (enzyme form GSTR1, gel filtration) [Konishi 2005]
pH optimum in Pagrus major: 6.5 (enzyme form GSTR1, reaction with 1-chloro-2,4-dinitrobenzene) [Konishi 2005]
Temperature optimum in Pagrus major: 20 °C (enzyme form GSTR1, reaction with 1-chloro-2,4-dinitrobenzene) [Konishi 2005]
Temperature range in Pagrus major: 20-30 °C (20°C: optimum, 30°C: 20% of maximal activity, form GSTR1, reaction with 1-chloro-2,4-dinitrobenzene) [Konishi 2005]
Thermal stability in Pagrus major: 30 °C (Tm (melting temperature) is 30.3°C, enzyme form GSTR1) [Konishi 2005]
Cloning in Pagrus major: enzyme form GSTR1 [Konishi 2005]
Purification in Pagrus major: recombinant enzyme form GSTR1 [Konishi 2005]
Names used in Pagrus major: pm-GSTR1 [Konishi 2005]

Protein in Dermatophagoides pteronyssinus: P46419, Q2YFE3, Q2YFE4, Q2YFE5 (P46419: mu class GST; housedust mite, mu class GST isozyme; Q2YFE3: delta class GST; housedust mite, delta class GST isozyme; Q2YFE4: mu class GST; housedust mite, mu class GST isozyme; Q2YFE5: mu class GST; housedust mite, mu class GST isozyme) [Dougall 2005]; dust mite, isozymes Der p 8 and Der p 2 [Huang 2006]
Variants in Dermatophagoides pteronyssinus: E46Q/E106K/I149V/N!60Y/H167R/R184K (naturally occuring polymorphisms, nucleotide difference between isozymes Der p 8 and Der p 2, overview) [Huang 2006]
Subunits in Dermatophagoides pteronyssinus: x * 25705, isozyme Der p 8, sequence calcualtion [Huang 2006]
Molecular weight in Dermatophagoides pteronyssinus: 25705 Da (x * 25705, isozyme Der p 8, sequence calcualtion) [Huang 2006]
pI in Dermatophagoides pteronyssinus: 6.3 (isozyme Der p 2) [Huang 2006]; 8.5 (isozyme Der p 8) [Huang 2006]
Cloning in Dermatophagoides pteronyssinus: DNA and amino acid sequence determination and analysis, phylogenetic analysis [Dougall 2005]; orf Dp7002H05, DNA and amino acid sequence determination and analysis, phylogenetic analysis [Dougall 2005]; orf Dp7018E11, DNA and amino acid sequence determination and analysis, phylogenetic analysis [Dougall 2005]; orf Dp7019C10, DNA and amino acid sequence determination and analysis, phylogenetic analysis [Dougall 2005]; Der p 8, DNA and amino acid sequence determination and analysis, expression of Der p 8 in Pichia pastoris srain GS115 [Huang 2006]
Purification in Dermatophagoides pteronyssinus: recombinant Der p 8 from Pichia pastoris by glutathione affinity chromatography, native enzyme Der p 2 by glutathione affinity chromatography [Huang 2006]
Names used in Dermatophagoides pteronyssinus: glutathione S-transferase [Dougall 2005, Huang 2006]; allergen Der p 2 [Huang 2006]; allergen Der p 8 [Huang 2006]; GST [Huang 2006]

Protein in Oncorhynchus kisutch: L7QHV5, L7QI27 (L7QHV5: coho salmon, several isozymes, e.g. pi and rho-class GSTs, as well as alpha and mu class isozymes) [Trute 2007]
Natural substrates and products in Oncorhynchus kisutch: a phase II detoxification enzyme which protect against chemical injury, especially in the context of detoxifying waterborne pollutants [Trute 2007]
Substrates and products in Oncorhynchus kisutch: glutathione + 1-chloro-2,4-dinitrobenzene -> chloride + 2,4-dinitrophenyl-glutathione (preferred substrate) [Trute 2007]; glutathione + ethacrynic acid -> ? (low activity) [Trute 2007]; glutathione + nitrobutyl chloride -> chloride + nitrobutyl-glutathione [Trute 2007]; substrate specificity, overview, poor activity with cumene hydroperoxide, 4-hydroxynonenal, methyl parathion or atrazine [Trute 2007]
Specific activity in Oncorhynchus kisutch: 31.2 µmol/min/mg (purified liver GST, substrate 1-chloro-2,4-dinitrobenzene) [Trute 2007]
Localisation in Oncorhynchus kisutch: cytosol [Trute 2007]
Source tissue in Oncorhynchus kisutch: liver (several isozymes) [Trute 2007]
Subunits in Oncorhynchus kisutch: x * 24000-26000, liver enzyme, SDS-PAGE [Trute 2007]; isozyme identification by Fourier transform-ion cyclotron resonance mass spectrometer analysis, overview [Trute 2007]
pH optimum in Oncorhynchus kisutch: 7.4-8.5 (assay at, substrate-dependent) [Trute 2007]
Temperature optimum in Oncorhynchus kisutch: 42 °C (assay at) [Trute 2007]
Purification in Oncorhynchus kisutch: native cytosolic liver GST 97fold by glutathione affinity chromatography [Trute 2007]
Names used in Oncorhynchus kisutch: glutathione S-transferase [Trute 2007]; GST [Trute 2007]; the enzyme belongs to the family of glutathione S-transferases [Trute 2007]

Protein in Haliotis discus discus: two omega GST genes, HdGSTO1 and HdGSTO2 [Wan 2009]
Function in Haliotis discus discus: physiological function (HdGSTO1 might play important protective roles against environmental stress. Under thermal stress, HdGSTO2 expression is repressed in a time-dependent pattern, implying different physiological roles of the isozymes under stress) [Wan 2009]
Expression in Haliotis discus discus: up-regulated (expression of HdGSTO1, and also of HdGSTO2 in other tissues but to a lower extent, in gills is highgly upregulated by heat shock, heavy metals and endocrinedisrupting chemical exposure, e.g. by beta-naphthoflavone, benzo [alpha] pyrene, aroclor-1254, and tributyltin chloride) [Wan 2009]
Source tissue in Haliotis discus discus: digestive tract (HdGSTO1 and HdGSTO2) [Wan 2009]; gill (HdGSTO1) [Wan 2009]; gonad (HdGSTO1 and HdGSTO2) [Wan 2009]; HdGSTO1 mRNA is expressed ubiquitously with high levels in all examined tissues, while HdGSTO2 shows specific expression in gonad and digestive tract [Wan 2009]
Subunits in Haliotis discus discus: x * 27400, HdGSTO1, sequence calculation, x * 26900, HdGSTO2, sequence calculation [Wan 2009]; three-dimensional structure determination of HdGSTO1 and HdGSTO2 by homology modeling, overview [Wan 2009]
Molecular weight in Haliotis discus discus: 26900 Da (x * 27400, HdGSTO1, sequence calculation, x * 26900, HdGSTO2, sequence calculation) [Wan 2009]; 27400 Da (x * 27400, HdGSTO1, sequence calculation, x * 26900, HdGSTO2, sequence calculation) [Wan 2009]
pH optimum in Haliotis discus discus: 6.5 (assay at) [Wan 2009]
Temperature optimum in Haliotis discus discus: 25 °C (assay at) [Wan 2009]
Temperature range in Haliotis discus discus: 15-45 °C [Wan 2009]
Cloning in Haliotis discus discus: HdGSTO1 and HdGSTO2, DNA and amino acid sequence determination and analysis, expression analysis and phylogenetic analysis [Wan 2009]
Names used in Haliotis discus discus: GST [Wan 2009]; omega glutathione S-transferase [Wan 2009]

Protein in Apostichopus japonicus: studied in [Shao 2017]
Substrates and products in Apostichopus japonicus: glutathione + 1-chloro-2,4-dinitrobenzene -> chloride + 2,4-dinitrophenyl-glutathione [Shao 2017]
Function in Apostichopus japonicus: physiological function (recombinant isoform GST-theta protein can markedly improve bacterial growth under cumene hydroperoxide exposure. More importantly, the recombinant isoform can effectively prevent primary coelomocytes apoptosis after lipopolysacchride exposure. Isoform GST-theta plays significantly roles in the modulation of immune response and protect cells from pathogens infection in Apostichopus japonicus) [Shao 2017]
Expression in Apostichopus japonicus: up-regulated (Vibrio splendidus challenge in vivo and lipopolysaccharide stimulation in vitro can both significantly up-regulate the mRNA expression of isoform GST-theta when compared with control group) [Shao 2017]
Localisation in Apostichopus japonicus: cytosol [Shao 2017]
Source tissue in Apostichopus japonicus: coelomocyte [Shao 2017]; intestine (highest expression) [Shao 2017]; muscle (lowest expression) [Shao 2017]; respiratory system [Shao 2017]; tentacle [Shao 2017]
Subunits in Apostichopus japonicus: x * 30000, SDS-PAGE [Shao 2017]; x * 26560, calculated from amino acid sequence [Shao 2017]
pI in Apostichopus japonicus: 8.4 (calculated from amino acid sequence) [Shao 2017]
Cloning in Apostichopus japonicus: expressed in Escherichia coli BL21(DE3) cells [Shao 2017]
Purification in Apostichopus japonicus: Ni-NTA Sefinose resin column chromatography [Shao 2017]
Names used in Apostichopus japonicus: glutathione S-transferase [Shao 2017]; GST-theta [Shao 2017]

Protein in Pinus brutia: GST (D3YLT8) [Alper 2020]
Substrates and products in Pinus brutia: glutathione + 1-chloro-2,4-dinitrobenzene -> chloride + 2,4-dinitrophenyl-glutathione [Alper 2020]; glutathione + ethacrynic acid -> ? [Alper 2020]; no activity towards 1,2-dichloro-4-nitrobenzene [Alper 2020]
KM in Pinus brutia: 0.3 mM for Ethacrynic acid (at pH 6.5 and 25°C) [Alper 2020]; 3.66 mM for 1-chloro-2,4-dinitrobenzene (at pH 6.5 and 25°C) [Alper 2020]
kcat/KM in Pinus brutia: 0.0018 mM-1 s-1 for 1-chloro-2,4-dinitrobenzene (at pH 6.5 and 25°C) [Alper 2020]; 0.0225 mM-1 s-1 for Ethacrynic acid (at pH 6.5 and 25°C) [Alper 2020]
Subunits in Pinus brutia: x * 27370, His6-tagged recombinant enzyme, calculated from amino acid sequence [Alper 2020]
pH optimum in Pinus brutia: 6 (with 1-chloro-2,4-dinitrobenzene as substrate) [Alper 2020]; 8 (with ethacrynic acid as substrate) [Alper 2020]
Temperature optimum in Pinus brutia: 25 °C [Alper 2020]
Thermal stability in Pinus brutia: 35-55 °C (the enzyme retains 91% and 75% of its initial activity after 15 min incubation at 35°C and 45°C, respectively. The enzyme activity decreases to 12% of its maximum at 55°C) [Alper 2020]
Cloning in Pinus brutia: expressed in Escherichia coli BL21(DE3) cells [Alper 2020]
Purification in Pinus brutia: Ni-NTA column chromatography [Alper 2020]
Names used in Pinus brutia: GST Tau [Alper 2020]; tau class glutathione S-transferase [Alper 2020]

Protein in Setaria faberi: giant foxtail, grass weed [Hatton 1999]
Natural substrates and products in Setaria faberi: RX + glutathione -> HX + R-S-glutathione (participates in detoxification) [Hatton 1999]
Substrates and products in Setaria faberi: glutathione + 1-chloro-2,4-dinitrobenzene -> S-2,4-dinitrophenylglutathione + HCl [Hatton 1999]; glutathione + alachlor -> ? (herbicide) [Hatton 1999]; glutathione + atrazine -> ? (herbicide) [Hatton 1999]; glutathione + fluorodifen -> 4-nitrophenol + 2-nitro-4-trifluoromethylphenol-glutathione [Hatton 1999]; glutathione + metolachlor -> ? (herbicide) [Hatton 1999]
KM in Setaria faberi: 0.005 mM for fluorodifen [Hatton 1999]; 0.03 mM for metolachlor [Hatton 1999]; 0.12 mM for alachlor [Hatton 1999]; 0.53 mM for 1-chloro-2,4-dinitrobenzene [Hatton 1999]; 0.55 mM for Atrazine [Hatton 1999]; 3.3 mM for glutathione [Hatton 1999]
Specific activity in Setaria faberi: 29.4 µmol/min/mg [Hatton 1999]
Subunits in Setaria faberi: dimer (2 * 26000-28000) [Hatton 1999]
Purification in Setaria faberi: four isoenzymes [Hatton 1999]

Protein in Xylella fastidiosa: studied in [Garcia 2008]; Q87E36 [Travensolo 2008]
Substrates and products in Xylella fastidiosa: glutathione + 1-chloro-2,4-dinitrobenzene -> S-(2,4-dinitrophenyl)glutathione + HCl [Travensolo 2008]
Specific activity in Xylella fastidiosa: 0.34 µmol/min/mg (crude extract, in 0.1 M potassium phosphate buffer (pH 6.5), at 25°C) [Travensolo 2008]; 3.3 µmol/min/mg (after 9.7fold purification, in 0.1 M potassium phosphate buffer (pH 6.5), at 25°C) [Travensolo 2008]
Subunits in Xylella fastidiosa: homodimer (2 * 28000, in solution, gel filtration) [Travensolo 2008]
Molecular weight in Xylella fastidiosa: 24500 Da (about 24500 kDa, His-tagged enzyme, SDS-PAGE) [Garcia 2008]; 28000 Da (2 * 28000, in solution, gel filtration) [Travensolo 2008]; 56000 Da (gel filtration) [Travensolo 2008]
Crystal structure in Xylella fastidiosa: hanging drop vapour diffusion method with 28% PEG 6000, 100 mM HEPES pH 7.6 [Garcia 2008]
Cloning in Xylella fastidiosa: expressed in Escherichia coli BL21(DE3) cells [Garcia 2008, Travensolo 2008]
Purification in Xylella fastidiosa: nickel-affinity column chromatography [Garcia 2008]; Ni-NTA column chromatography [Travensolo 2008]
Names used in Xylella fastidiosa: glutathione S-transferase [Garcia 2008]; GST [Garcia 2008, Travensolo 2008]; glutathione-S-transferase [Travensolo 2008]

Protein in Cyphoma gibbosum: GSTM2 (A7LFK0), GSTM1 (A7LFK1) (GSTM2 (A7LFK0): isozyme CgGSTM2; gene CgGSTM2; GSTM1 (A7LFK1): isozyme CgGSTM1; gene CgGSTM1) [Whalen 2008]
Substrates and products in Cyphoma gibbosum: glutathione + 1-chloro-2,4-dinitrobenzene -> S-(2,4-dinitrophenyl)glutathione + HCl [Whalen 2008]
Specific activity in Cyphoma gibbosum: 75 µmol/min/mg (purified native CgGSTM1) [Whalen 2008]; 75 µmol/min/mg (purified native CgGSTM2) [Whalen 2008]
Localisation in Cyphoma gibbosum: cytosol [Whalen 2008]
Source tissue in Cyphoma gibbosum: digestive gland (from individuals fed for 4 days on one of six gorgonian diets, overview) [Whalen 2008]
pH optimum in Cyphoma gibbosum: 7.5 (assay at) [Whalen 2008]
Temperature optimum in Cyphoma gibbosum: 25 °C (assay at) [Whalen 2008]
Cloning in Cyphoma gibbosum: gene CgGSTM1, DNA and amino acid sequence determination and analysis, phylogenetic analysis [Whalen 2008]; gene CgGSTM2, DNA and amino acid sequence determination and analysis, phylogenetic analysis [Whalen 2008]
Purification in Cyphoma gibbosum: native cytosolic isozyme 220fold from digestive glands by ultracentrifugation, gel filtration, and glutathione affinity chromatography [Whalen 2008]
Names used in Cyphoma gibbosum: CgGSTM1 [Whalen 2008]; CgGSTM2 [Whalen 2008]; glutathione S-transferase [Whalen 2008]; GST [Whalen 2008]; two major GST subunits are mu-class GSTs, one minor GST subunit is a putative theta-class GST [Whalen 2008]

Protein in Hypophthalmichthys molitrix: studied in [Setlikova 2009]
Substrates and products in Hypophthalmichthys molitrix: glutathione + 1,2-dichloro-4-nitrobenzene -> ? (substrate of the liver enzyme, no activity by the gill enzyme) [Setlikova 2009]; glutathione + 1-chloro-2,4-dinitrobenzene -> S-(2,4-dinitrophenyl)glutathione + HCl [Setlikova 2009]; glutathione + 4-nitrobenzyl chloride -> S-(4-nitrobenzyl)glutathione + HCl [Setlikova 2009]; glutathione + ethacrynic acid -> ? [Setlikova 2009]; glutathione + microcystin-LR -> ? [Setlikova 2009]
Specific activity in Hypophthalmichthys molitrix: substrate specificity of liver and gill enzymes, overview [Setlikova 2009]; 0.13 µmol/min/mg (substrate 1-chloro-2,4-dinitrobenzene, gill enzyme) [Setlikova 2009]; 0.36 µmol/min/mg (substrate 1-chloro-2,4-dinitrobenzene, liver enzyme) [Setlikova 2009]
Localisation in Hypophthalmichthys molitrix: cytosol [Setlikova 2009]
Source tissue in Hypophthalmichthys molitrix: gill (pi and/or alpha class GSTs are the dominant GST classes in gills) [Setlikova 2009]; liver (pi and/or alpha class GSTs are the dominant GST classes in liver) [Setlikova 2009]
Temperature optimum in Hypophthalmichthys molitrix: 28 °C (assay at) [Setlikova 2009]
Purification in Hypophthalmichthys molitrix: native enzyme by glutathione affinity and anion exchange chromatography [Setlikova 2009]
Names used in Hypophthalmichthys molitrix: glutathione S-transferase [Setlikova 2009]; GST [Setlikova 2009]

Protein in Rutilus rutilus: studied in [Setlikova 2009]
Substrates and products in Rutilus rutilus: glutathione + 1,2-dichloro-4-nitrobenzene -> ? (substrate of the liver enzyme, no activity by the gill enzyme) [Setlikova 2009]; glutathione + 1-chloro-2,4-dinitrobenzene -> S-(2,4-dinitrophenyl)glutathione + HCl [Setlikova 2009]; glutathione + 4-nitrobenzyl chloride -> S-(4-nitrobenzyl)glutathione + HCl [Setlikova 2009]; glutathione + ethacrynic acid -> ? [Setlikova 2009]; glutathione + microcystin-LR -> ? [Setlikova 2009]
Specific activity in Rutilus rutilus: substrate specificity of liver and gill enzymes, overview [Setlikova 2009]; 0.27 µmol/min/mg (substrate 1-chloro-2,4-dinitrobenzene, gill enzyme) [Setlikova 2009]; 0.74 µmol/min/mg (substrate 1-chloro-2,4-dinitrobenzene, liver enzyme) [Setlikova 2009]
Localisation in Rutilus rutilus: cytosol [Setlikova 2009]
Source tissue in Rutilus rutilus: gill (pi and/or alpha class GSTs are the dominant GST classes in gills) [Setlikova 2009]; liver (pi and/or alpha class GSTs are the dominant GST classes in liver) [Setlikova 2009]
Temperature optimum in Rutilus rutilus: 28 °C (assay at) [Setlikova 2009]
Purification in Rutilus rutilus: native enzyme by glutathione affinity and anion exchange chromatography [Setlikova 2009]
Names used in Rutilus rutilus: glutathione S-transferase [Setlikova 2009]; GST [Setlikova 2009]

References:
[Hatton 1999] Hatton, P.J.; Cummins, I.; Cole, D.J.; Edwards, R. Glutathione transferases involved in herbicide detoxification in the leaves of Setaria faberii (giant foxtail) (1999), Physiol. Plant., 105, 9-16.
[Konishi 2005] Konishi, T.; Kato, K.; Araki, T.; Shiraki, K.; Takagi, M.; Tamaru, Y. A new class of glutathione S-transferase from the hepatopancreas of the red sea bream Pagrus major (2005), Biochem. J., 388, 299-307.
[Dougall 2005] Dougall, A.; Holt, D.C.; Fischer, K.; Currie, B.J.; Kemp, D.J.; Walton, S.F. Identification and characterization of Sarcoptes scabiei and Dermatophagoides pteronyssinus glutathione S-transferases: implication as a potential major allergen in crusted scabies (2005), Am. J. Trop. Med. Hyg., 73, 977-984.
[Trute 2007] Trute, M.; Gallis, B.; Doneanu, C.; Shaffer, S.; Goodlett, D.; Gallagher, E. Characterization of hepatic glutathione S-transferases in coho salmon (Oncorhynchus kisutch) (2007), Aquat. Toxicol., 81, 126-136.
[Huang 2006] Huang, C.H.; Liew, L.M.; Mah, K.W.; Kuo, I.C.; Lee, B.W.; Chua, K.Y. Characterization of glutathione S-transferase from dust mite, Der p 8 and its immunoglobulin E cross-reactivity with cockroach glutathione S-transferase (2006), Clin. Exp. Allergy, 36, 369-376.
[Myrnes 2007] Myrnes, B.; Nilsen, I.W. Glutathione S-transferase from the Icelandic scallop (Chlamys islandica): isolation and partial characterization (2007), Comp. Biochem. Physiol. C, 144C, 403-407.
[Garcia 2008] Garcia, W.; Travensolo, R.F.; Rodrigues, N.C.; Muniz, J.R.; Caruso, C.S.; Lemos, E.G.; Araujo, A.P.; Carrilho, E. Crystallization and preliminary X-ray diffraction analysis of a glutathione S-transferase from Xylella fastidiosa (2008), Acta Crystallogr. Sect. F, 64, 85-87.
[Torres-Rivera 2008a] Torres-Rivera, A.; Landa, A. Glutathione transferases from parasites: a biochemical view (2008), Acta Trop., 105, 99-112.
[Rhee 2007] Rhee, J.S.; Lee, Y.M.; Hwang, D.S.; Won, E.J.; Raisuddin, S.; Shin, K.H.; Lee, J.S. Molecular cloning, expression, biochemical characteristics, and biomarker potential of theta class glutathione S-transferase (GST-T) from the polychaete Neanthes succinea (2007), Aquat. Toxicol., 83, 104-115.
[Travensolo 2008] Travensolo, R.F.; Garcia, W.; Muniz, J.R.; Caruso, C.S.; Lemos, E.G.; Carrilho, E.; Araujo, A.P. Cloning, expression, purification and characterization of recombinant glutathione-S-transferase from Xylella fastidiosa (2008), Protein Expr. Purif., 59, 153-160.
[Whalen 2008] Whalen, K.E.; Morin, D.; Lin, C.Y.; Tjeerdema, R.S.; Goldstone, J.V.; Hahn, M.E. Proteomic identification, cDNA cloning and enzymatic activity of glutathione S-transferases from the generalist marine gastropod, Cyphoma gibbosum (2008), Arch. Biochem. Biophys., 478, 7-17.
[Setlikova 2009] Setlikova, I.; Wiegand, C. Hepatic and branchial glutathione S-transferases of two fish species: substrate specificity and biotransformation of microcystin-LR (2009), Comp. Biochem. Physiol. C, 149, 515-523.
[Wan 2009] Wan, Q.; Whang, I.; Lee, J.S.; Lee, J. Novel omega glutathione S-transferases in disk abalone: Characterization and protective roles against environmental stress (2009), Comp. Biochem. Physiol. C, 150, 558-568.
[Yang 2015] Yang, X.Q.; Zhang, Y.L. Characterization of glutathione S-transferases from Sus scrofa, Cydia pomonella and Triticum aestivum: their responses to cantharidin (2015), Enzyme Microb. Technol., 69, 1-9.
[Pandey 2015] Pandey, T.; Chhetri, G.; Chinta, R.; Kumar, B.; Singh, D.B.; Tripathi, T.; Singh, A.K. Functional classification and biochemical characterization of a novel rho class glutathione S-transferase in Synechocystis PCC 6803 (2015), FEBS Open Bio, 5, 1-7.
[Shao 2017] Shao, Y.; Lv, Z.; Li, C.; Zhang, W.; Duan, X.; Qiu, Q.; Jin, C.; Zhao, X. Molecular cloning and functional characterization of theta class glutathione S-transferase from Apostichopus japonicus (2017), Fish Shellfish Immunol., 63, 31-39 .
[Gao 2020] Gao, J.; Chen, B.; Lin, H.; Liu, Y.; Wei, Y.; Chen, F.; Li, W. Identification and characterization of the glutathione S-transferase (GST) family in radish reveals a likely role in anthocyanin biosynthesis and heavy metal stress tolerance (2020), Gene, 743, 144484 .
[Duncan 2018] Duncan, J.; Cutress, D.; Morphew, R.M.; Brophy, P.M. Purification of native sigma class glutathione transferase from Fasciola hepatica (2018), Mol. Biochem. Parasitol., 222, 45-50 .
[Shi 2020] Shi, C.; Wang, X.; Xiao, Z.; Wang, R.; Qiao, Y.; Kan, G. Cloning, characterization and expression analysis of glutathione S-transferase from the antarctic yeast Rhodotorula mucilaginosa AN5 (2020), Protein Expr. Purif., 167, 105518 .
[Alper 2020] Alper, M.; Oeztetik, E.; Kaya, M.; Koeckar, F. Molecular cloning and biochemical characterization of a Tau class glutathione S-transferase from Pinus brutia Ten (2020), Trees, 34, 835-843 .